Ortholog: O111-antigen biosynthesis galactosyltransferase
KEGG ortholog K23104
Symbol: wbdH

Pathways:
O-Antigen repeat unit biosynthesis (map00542)

Functional classification:
KEGG Orthology (KO) > Brite Hierarchies > Protein families: metabolism > Lipopolysaccharide biosynthesis proteins
Lipopolysaccharide biosynthesis proteins > O-antigen repeat unit

Cross-references:
COG: COG0438
CAZy: GT4

References:
Wang L et al. Sequencing of Escherichia coli O111 O-antigen gene cluster and identification of O111-specific genes. J Clin Microbiol 36:3182-7 (1998) PMID:9774562
